# IFH1 regulon (part 2 of 2)

Organism: Saccharomyces cerevisiae S288c
Source: YEASTRACT+
Targets: 2907 genes: 420 with DNA binding evidence, 2714 with expression evidence, 227 with both
Sign: positive means that the factor raises the gene's expression

PAU24, KAR4, APA1, KTA1, SPS22, EMC1, PDI1, YCL041C, MXR2, AGP1, DFP3, RVS161, YCR013C, MAK31, YCR022C, SLM5, YCR025C, NPP1, FEN2, RIM1, SYP1, BUD5, YCR041W, RSC6, PWP2,
YIH1, RAD18, PTC6, SRB8, TRX3, YCR090C, KIN82, MSH3, EMA35, AAD4, YDL241W, HBT1, CDC13, NHP2, ACK1, MRPL11, SNF3, RPL35A, RPL41A, PCL9, GLT1, UGX2, SFA1, NRP1, FAP7,
CDC36, STE7, YDL158C, CMR1, CLB3, YDL152W, BUD30, ATG9, BPL1, SCM3, SRF1, CDC53, YDL118W, ATG20, RRP42, TMA17, KIN28, BUG1, PMT1, YDL086W, YDL085C-A, THI3, RXT3, YDL068W, UBC9,
RPS29B, USO1, MBP1, YDL050C, KNH1, STP4, MRP10, FAD1, MTF2, PRP11, NAT1, PRM7, PUS9, SLM3, MPS1, YDL026W, YDL023C, GPM2, OSH2, YDL011C, YDL009C, PTC1, YRB1, RAD57, TRP1,
GAL3, RAD61, DAD1, SES1, NSI1, RAD28, PST2, MRH1, ARO3, KRS1, RPC11, BAP3, HEM12, CDC34, PST1, TGL2, LCB2, FMP16, IPT1, RAD55, SHU2, VPS41, ILT1, GIS1, YDR102C,
PDS1, TMA64, KIN1, YDR124W, SWF1, MTC5, YCF1, KGD2, CTH1, GIR2, ACL4, SEC7, HSP42, SUP35, HMO1, NVJ3, UPS3, SND1, YDR187C, SPC19, YDR203W, ADR1, RAD9, YDR220C, ADK1,
HEM1, RTN1, LYS4, YDR239C, CHL4, HSP78, CCC2, SRP101, SUR2, CFT1, GPI11, RSC3, TIM11, UTP4, YCG1, YSP2, MSN5, MRPS28, HXT7, SVF1, YDR355C, SPC110, CNL1, YDR360W, ESC2,
SEM1, DXO1, LSM6, NKP1, ATO3, UBA2, SHE9, RPT3, HPT1, URH1, RPB7, YDR413C, SYF1, DYN2, YDR433W, THI74, DOT1, YDR444W, ECM11, ADA2, PPN1, TOM1, HEH2, RMT2, PKH3,
KRE2, SLD5, PKH1, YDR491C, SAM2, LPP1, SPG3, GMC1, GNP1, YDR509W, EMI1, SLF1, AGE1, HLR1, CAB1, YDR537C, FDC1, YDR544C, PRB1, PCM1, PAU2, GLY1, RAD23, UTR5, HYP2,
MCM3, VMA3, YEL025C, EAF5, UBC8, GLC3, GCN4, VAB2, NOP16, TMA20, YER010C, PRP22, AFG3, SBH2, YAT2, SMB1, GLN3, MXR1, SAH1, SPO73, TPA1, RSM18, HOM3, RPL34A, HMF1,
PET117, CEM1, GPP2, THO1, VHR2, RGI1, ALD5, MRX1, YER079W, YER084W, DOT6, MET6, RAD51, YER097W, KAP123, SWI4, YER119C-A, RTR1, MAG1, BUR6, PAB1, GRX4, YER181C, FAU1, YFL068W,
AAD6, ALR2, RGD2, FMP32, FET5, YFL040W, RIM15, YFL032W, STE2, BST1, FRS2, CDC4, DEG1, CSS2, CDC14, PTR3, IRC5, IRC6, CNN1, KGD4, RPN12, YFR054C, YFR056C, YFR057W, PAU11,
RTG2, ANK1, MTO1, SAP4, NIF3, SKI8, YGL204C, GCN1, CDC55, YGL185C, MND1, GTS1, ATG1, MPT5, XRN1, SPO74, SUA5, HUR1, YIP5, AIM14, PEX14, YGL152C, RPL9A, MRM2, YGL132W,
SNT2, CWC23, COQ8, CDC20, RPL28, YGL102C, PAN2, YGL088W, MMS2, YGL081W, AFT1, RPB9, YGL069C, YBP2, GEP7, YGL041C, HEM2, RPL30, CWH41, TRP5, PGD1, YGL024W, GET1, PUF4, LEU1,
PMA1, COG7, ERP6, ERG26, CUL3, PEX31, SNU71, MSB2, DPC29, MTL1, YGR025W, YGR039W, BUD9, RME1, YGR045C, MUP1, LST7, ERG25, VHT1, ROM1, YGR079W, MRP13, RPL11B, PDC6, NNF2,
DBF2, VAS1, RRP46, ESP1, TEL2, CLD1, YGR115C, SPT6, RPS23A, PPT1, ASN2, YGR127W, FHN1, PEX4, BTN2, GPC1, NSR1, PEX35, PUS6, OKP1, TIM13, HGH1, CRH1, HIP1, XKS1,
ELP2, PCT1, ADE3, MVB12, SER2, YGR210C, AMA1, PEX21, YAP1802, SDA1, SOL4, NOP19, RAD2, TNA1, APL6, MES1, YOR1, YHL050C, PAU13, ECM34, CBP2, SBP1, RPL8A, ECM29, SNF6,
SPO11, MCO14, DUR3, RPS20, PRS3, YAP3, RPL14B, LEU5, DED81, YHR022C, RRM3, BRL1, PUT2, DDE1, YHK8, COX6, TRM5, PCL5, OSH3, NMD2, IRE1, LAM4, STE12, MSR1, HXT5,
TRR2, UBA4, YHR112C, APE4, BZZ1, EPT1, FUR1, NSG1, YHR138C, DCD1, IMP3, LAM1, KEL1, TDA11, MPC2, ENO2, CTR2, SSP1, PFS1, KOG1, GPI16, CTF8, UTP9, AIM18, AIM46,
SCH9, YHR210C, YHR218W, YIL175W, SUC2, BNR1, AIM20, GUT2, VPR1, ESL1, ATG32, FKH1, KGD1, QDR1, RHO3, SDP1, YIL108W, SLM1, ICE2, AIM19, SDS3, THS1, SEC28, SER33, PCI8,
MAM33, SEC6, YIL067C, ARC15, SNP1, YIL054W, PCL7, CBR1, NOT3, PRM2, SSM4, YIL028W, YIL025C, YKE4, HIS6, TIR3, NAS2, INP51, PAN1, PRI1, YIR016W, YIR020C, MRS1, DAL81, DAL1,
IRC24, HYR1, GTT1, YJL218W, IMA5, YJL215C, YJL206C, RCY1, YJL202C, ACO2, MBB1, UBP12, ELO1, YJL195C, RPL39, YJL182C, ERG20, PIR5, HSP150, FAR1, FBP26, INO1, YJL152W, ROQ1, GLG2,
YJL132W, ALB1, RPE1, ASF1, VTC4, YJL007C, CTK2, COX16, OST1, MET3, CAL4, YJR015W, ILV3, ESS1, YJR018W, CPR7, YJR038C, GEF1, VPS55, SSC1, ISY1, CCT5, YJR079W, ACF4, BIR1,
GRR1, JJJ3, CPA2, NNF1, RSM7, TDA4, ILM1, SGM1, TIM8, MET5, HOM6, RPS4A, YJR149W, DAN1, YJR154W, HXT16, YJR162C, YKL223W, SRY1, OXP1, STE6, LOS1, ACP1, HYM1, MTR2,
PRS1, RPL17A, COY1, LST4, RPS27A, SRP102, SDH1, YKL131W, PGM1, YPK1, SRP21, SBA1, APN1, RAD27, KTI12, MTC2, CWP1, YJU2, MBR1, MIF2, MDH1, VMA5, TOA2, MDM35, YKL053W,
ASK1, SFK1, CSE4, PTM1, UGP1, TUL1, TCD2, ATP7, PRP40, MRT4, AUR1, MEH1, RSC4, FPT1, RQT4, RPC37, GCN3, BCH2, SAP190, GAP1, UIP5, PLN1, FMP46, YSR3, RPS21A,
LAS1, BET3, YKR070W, SIS2, YKR073C, MSA2, TRZ1, MTD1, DAD2, HBS1, PRP16, TGL4, UBP11, SKG1, VBA5, GEX2, YLL054C, ENT4, YLL037W, ISA1, SSA2, COX19, LMO1, THI73, MEU1,
POM34, IZH3, YLR030W, RAD5, SMF3, YLR036C, COX12, YLR041W, STU2, NRS1, PET309, MEF1, RGR1, ARP6, CSF1, CHA4, YLR101C, APC9, CDC45, LCL2, SEN2, YLR108C, AHP1, CCW12, YLR111W,
YLR112W, HOG1, CFT2, CLF1, YLR123C, USB1, TIS11, NHA1, YLR140W, ACF2, STM1, YLR152C, MAS1, YLR171W, IDP2, SKG3, NCW2, NOP56, QRI5, SEC13, CLB4, ATG38, TUB4, COA4, CCC1,
RSA3, BNA5, EST1, CSC1, MAP1, SYM1, NDL1, HSP60, YPT6, PDR8, SEC22, DCS1, DBP9, YLR282C, PUT7, NNT1, RPS30A, SEC72, YLR296W, HRI1, YLR302C, STT4, IMH1, ATG39, CWC24,
RPL38, VRP1, RPP0, RPL26A, YLR349W, LUG1, RSC2, DCR2, ELO3, VID22, CSR1, SMC6, REH1, ART10, COX8, DUS3, GAG1, PUN1, YLR415C, SPP382, SEN1, YLR444C, GMC2, SST2, FMP27,
PAU4, YRF1-4, YML131W, MSC1, RSC9, VAN1, DAT1, URA5, CAC2, CUE4, ARG81, TAF13, YML096W, RAD10, ALO1, TDA9, BET5, MFT1, SML1, CYB2, GSF2, PRM6, CAT2, YMD8, NDC1,
RPS17A, NSE5, APT1, OST6, YML003W, CDC5, PLB2, CLU1, STB4, MRPL3, EIS1, YMR031W-A, ARP9, MSN2, MCM1, NUP116, ERB1, STV1, BUB2, NAT4, PDS5, SEC14, YMR082C, YMR084W, PDL32,
NPL6, AIP1, UTP15, YMR103C, PGM2, MYO5, SPC24, ADE17, DLT1, POM152, RPL13B, NDE1, SWP1, MRPS8, ATG16, HLJ1, MLH1, YMR172C-A, SPT21, SSO2, CIK1, ROT1, RAD14, ERG2, PFK2,
MGL2, DML1, CEF1, ERG8, MTF1, RPS10B, DFG5, RNT1, YHM2, RPL20A, COA6, YMR245W, HOR7, YMR254C, GFD1, TRM732, RSN1, PPA2, RRN9, ZDS1, RCE1, GPI12, DSS1, HAS1, LCB1,
ATM1, ELP6, TGL3, YMR320W, YRF1-6, SNO2, AAD14, PEX6, MDJ2, PFA3, FIG4, KRE1, VNX1, RFA2, ZIM17, RPS19B, TRF5, RFC3, CUS2, YNL285W, HCH1, CAF120, TOF1, BNI1, PIK1,
YNL266W, ATX1, DSL1, SUI1, CNM67, MGS1, SPS19, YNL198C, YNL195C, YNL194C, YNL190W, SRP1, MRPL22, YNL174W, FMP41, RPL42A, YGP1, ASI2, PGA1, CUZ1, GIM3, LSM7, TOM22, MRP35, NCS2,
DCP2, YNL115C, YNL114C, DBP2, NOP15, INP52, LEU4, MET4, POL1, YPT53, RHO2, YNL089C, PMS1, IMP4, RNH201, TOM7, YDJ1, NOP2, POR1, MSG5, COX5A, SNI445, ALG11, YNL040W, SIW14,
HHF2, CRZ1, PBI2, YNL013C, YNL011C, MRP7, HRB1, RLP7, ATO2, RPC34, CSE2, YNR014W, ARE2, SOL1, MRX15, BIO3, YNR061C, PAU6, YOL166C, AAD15, FRE7, YOL150C, NOP8, CDC33, RTC1,
TRM11, HRP1, SMF1, RPL18A, MCH4, PAP2, MDY2, INO4, ITR2, IZH4, SPO21, SDH5, MAM3, ARG1, GPM3, AIM39, GAL11, RRT8, PSK2, RPP2A, YOL029C, MIM1, IFM1, TLG2, YOL013W-A,
HRD1, RPB11, PFA4, IZH2, RRP6, DNL4, DDL1, DFG16, CRS5, HMS1, EXO1, CYC2, GLO4, IRC23, DBP5, YOR050C, ETT1, YOR062C, YNG1, VAM10, NRT1, TGL5, YOR097C, RAS1, VAM3,
TFC7, YOR111W, RPO31, PFY1, YOR131C, VPS17, EFT1, LSC1, PNO1, YOR146W, SLP1, PNS1, YRM1, ALE1, SYC1, LAS17, GSP2, TUF1, SPR1, TOA1, SLK19, MCA1, NOC2, MGM1, STE4,
SPR2, RUD3, RFC1, MCP1, WTM1, ENV9, YOR248W, CLP1, TMA16, RPT4, RPN8, RBL2, YTM1, SNF2, UAF30, MBF1, CPA1, ISW2, RRG7, SFG1, YOR325W, MIP1, ALA1, KRE5, RPA190,
REV1, SOG2, CIR2, SNX3, NDD1, RDR1, FDH1, ATP15, PLC1, KEL3, YPL261C, APM1, YPL257W, HFI1, ATG41, SRP68, YAR1, ENV7, NSL1, BMS1, THI6, NIP7, IPL1, AFT2, YIG1,
ETL1, RSA1, NAB3, MF(ALPHA)1, MRN1, RTT10, CTI6, TCO89, SPT14, MRPL40, COX10, DAP1, ATG29, MLH3, PET20, AIM44, TGS1, PEP4, RRD2, PXA1, NOP53, UME1, SPP1, YPL136W, ODC1,
SPO19, NAN1, CAR1, CQD1, SYH1, ELP4, MSY1, GLR1, SEN54, ATP4, YPL073C, BTS1, HTC1, RGL1, VPS28, LCL1, OAZ1, CAM1, ELC1, MRX11, SVL3, SUV3, RMI1, RAD1, ULP1,
IRC15, SWI1, RRP12, ULA1, HAL1, SUT2, MRX21, CMR3, AGC1, EAF3, CSR2, NTO1, SRO7, ARP7, VMA13, MCM16, SEC8, YMC1, YPR063C, YPR064W, MED1, YPR076W, SUA7, YPR089W, SYT1,
MRPL51, YTH1, MRD1, ALE2, CLB5, YPR123C, CTF4, YPR136C, RRP9, TAZ1, YPR142C, NCE102, URN1, MAY24, NCA2, TDA6, TIF3, MET16, YPR170C, DPB2, DPM1, PEX22, BOL3, CYC3, CDC19,
FUN12, MTW1, SAW1, LTE1, FUN26, CCR4, DFP1, YAR047C, YAR053W, YBL112C, YBL109W, RTG3, SFT2, ECM21, RPL23A, ATG8, YBL070C, PRS4, YBL065W, YBL055C, YBL053W, SAS3, PIN4, SEC17, EDE1,
ERD2, POL12, LSM2, POP8, FUS3, SCT1, ALK2, LDB7, IPP1, MNN2, OLA1, CDS1, RKM3, RPL4A, YBR032W, EDS1, HMT1, CHS2, TCM62, FMP23, MRX18, CNM1, TAT1, HSP26, PFF1,
ECM8, TEC1, MIS1, KHA1, GWT1, TRL1, ALY2, TAX4, PSF2, YJL068C, YJL067W, YJL064W, BIT61, MTR4, GYP6, YJL043W, NSP1, SNX4, KAR2, YJL032W, YKR104W, YPR204W, YCL075W, GIP2, YCL022C,
YLL047W

Microarray analysis - WT vs TF Deletion (indirect evidence; Rudra 2005, PMID 15692568). Strain DR34. Condition: Grown in log phase, amplified according to conventional methods. Control is a deletion mutant for FHL1. Transcription factor gene deletion. Genes negatively regulated (1239):
YAL064W-B, YBR099C, SND3, AIM3, ALG1, YBR113W, RAD16, TFC1, YBR124W, PTC4, OPY1, YBR134W, YBR137W, MAK5, RTC2, SPP381, AMN1, UBS1, TYR1, UMP1, YPC1, PCH2, YBR190W, RPL21A, MED8,
PGI1, YBR197C, TAF5, DUR12, SDS24, OM14, SWC5, ARC40, AAG1, ISW1, RRT2, ENP1, ARO4, TRS20, SHG1, TAE1, TSC10, REI1, PAF1, HAB1, APM3, SNF5, PHO89, MAL32, COS2,
YCL068C, CHA1, KRR1, PEX34, MGR1, GLK1, GFD2, GRX1, LEU2, LDB16, RER1, MRPL32, ADP1, CTO1, PMP1, RPS14A, BPH1, ARE1, CPR4, RSA4, ABP1, GIT1, YCR102C, ADY3, GUD1,
MFG1, BRE4, FMP45, YDL218W, PRR2, NOP6, YCX1, SEC31, UFD2, MRX19, GID12, CDC9, ENT1, DMO2, RPN5, LDB17, CCT4, ARF2, RDI1, PCL2, CDC48, HEM25, NUP84, YDL109C, QRI1,
POL3, DUN1, YDL096C, PMT5, LUC7, RPL13A, RPP1A, RPL31A, AHK1, YDL057W, SIT4, SIR2, ARP2, MRX9, YDL016C, YDL012C, MED2, MCD1, DAS2, FAL1, ATG31, REG1, RSM10, DBF4, YOS9,
UBC5, MAK21, DOS2, DOA4, PAA1, SED1, GRX3, SPO71, FOB1, YDR112W, FIN1, VPS61, DOP1, MKC7, CPR1, YDR157W, TRM82, SEC5, RSM24, NGG1, UBC1, SCC2, SAS4, PLP1, SLY1,
YDR193W, RKM2, RAV2, CPP2, YDR222W, CRF1, COX20, SEC26, PRP28, TRS23, VHS1, YDR250C, CTA1, DIN7, HEL2, TLD1, PMP3, GCN2, ZIP1, MGP12, NSE3, SSD1, HDA2, MHR1, ATP5,
SRB7, SUM1, MCM21, SWA2, PEX3, GPI8, RQC1, FCF1, HXT6, YPS7, SBE2, TRP4, EAF1, BCP1, KEI1, YPR1, XRS2, CTS2, FRQ1, BCS1, RGA2, CIN10, IAT4, SPT3, DFM1,
RAD30, YDR426C, TIF35, CYM1, PPM1, PPZ2, GUK1, PFA5, TFB3, YDR467C, SDC1, TRS31, PRP3, SNM1, CWC21, PAC11, RSM28, LCD1, PLM2, YDR514C, URC2, HSP31, PAU10, RMD6, NPR2,
POL5, TCA17, CYC7, UTR4, MTC7, SPF1, ECM10, YEL028W, RIP1, TIM9, MMS21, VAC8, YEL010W, YEL008W, PAC2, SEC3, NTF2, HEM14, ISC1, GPA2, MIG3, PHM8, YER039C-A, ERG28, JHD1,
TDA2, LDM1, IES5, UBP9, AST2, SSA4, GLE2, TMN3, BOI2, AVT6, YER121W, RSP5, LCP5, SAK1, GDI1, YER137C, DDI1, UBP5, SCC4, SPI1, OXA1, SPT2, GCG1, FMP10, COS4,
AQY3, ACT1, YPT1, CAK1, GYP8, PAU5, YFL019C, GNA1, IES1, HXT10, SEC4, MSH4, YPI1, MIC19, YFR018C, FAB1, HIS2, SMC2, YFR035C, SAP155, ERJ5, KEG1, HXK1, IRC7, YGL262W,
YPS5, HFM1, RMR1, ZIP2, KAP114, DOC1, YGL239C, ADE57, SEC15, EMC4, YGL230C, OST5, EDC1, MDM34, YGL218W, VAM7, NCS6, YPT32, DSD1, TPN1, YGL182C, TOS3, ARI1, TIP20, GPI10,
YGL140C, FLC3, SEC27, PCL10, ITC1, RSM23, NAB2, GPG1, SLD3, ARC1, YGK1, SEH1, USE1, NUP145, NBP35, LIF1, MAD1, LCL3, SCY1, MIY3, MPC1, KXD1, MPS2, MNP1, NPY1,
SGF73, PYC1, SDS23, TIF4632, YGL039W, HOP2, AGA2, SCW11, ATE1, YGR017W, YGR018C, UGA1, VMA7, CAX4, ORM1, TFC4, YGR073C, SMD1, PAC10, GCD2, UTP22, VOA1, YGR111W, YGR114C, NUP57,
COG2, MEP1, YGR122W, UTP8, CAF130, YGR137W, TPO2, CBF2, NAT2, RPL24B, RSR1, YGR153W, GTO1, CYS4, CHO2, RTS3, TIF4631, GTR2, YGR164W, YGR176W, PBP1, RNR4, YGR182C, UBR1, TYS1,
YPP1, PMT6, SLI1, RTA1, RPS0A, YGR219W, TOS2, DIE2, YGR228W, NAS6, PHO81, SPG1, MPC3, BRF1, PUP2, COQ6, FOL2, SLH1, PXR1, UPA1, ERV29, ZUO1, YGR293C, YHL041W, YHL037C,
MUP3, NPR3, OTU2, STE20, TCD1, SOD2, DIA4, ARD1, YSC84, DAP2, MSC7, DOG2, CUP1-1, MED6, VMA22, GIC1, PPE1, PTC7, NAM8, RPF1, PAL2, SFB3, GGA2, CTM1, DMA1,
ORC6, SET1, YHR125W, YHR130C, SPS100, YHR139C-A, DSE2, RPC10, MRPL6, SKG6, SPO16, SOL3, PRP8, CDC23, THP2, NMD3, YHR173C, FMO1, OYE2, SVP26, IKI1, PTH1, EGD2, SKN7, CRG1,
YIL168W, NIT1, POT1, UBP7, MLP2, PAN6, TPM2, VHS2, TAO3, MET18, RRT14, STH1, SIM1, QDR2, HIS5, DPH1, YIL102C, KTR7, AIR1, SPO22, HOP1, MMF1, MET30, PKP1, TED1,
CKA1, CAP2, BCY1, YIL032C, TIM44, URM1, BET1, CFD1, IST3, SQT1, VLD1, MET28, SEC11, DAL4, DAL2, DAL7, PAU1, VTH2, OPT1, NUC1, ECM25, YJL193W, SWI3, YJL175W, RFA3,
TOH1, HAL5, TPK1, FMP33, SSY5, VPS35, DAS1, YAK1, LCB3, MRS3, URA2, GCD14, PHO86, UTP10, PAM16, LSB6, SAP185, PHS1, BCK1, RNR2, APS3, YJL017W, CCT3, NOP9, CYR1,
SAG1, POL31, MHO1, SPC1, PEX39, TES1, RBH2, GEA1, MLO127, UTR1, PTK2, YAE1, YJR071W, NPA3, OPI3, HOC1, BNA2, EAF6, YJR084W, STE18, YJR087W, YJR096W, YJR098C, YUH1, VPS25,
ECM27, LIH1, PXP2, YJR114W, STE24, JHD2, DMO1, ATP2, IBA57, YJR124C, YJR128W, NMD5, XPT1, IPA1, YJR142W, HMS2, DAN4, MPH3, YKL222C, COS9, URA1, DOA1, SAC1, TRP3, EAP1,
TOR2, SDS22, ASH1, FAS1, TPO5, EBP2, NNK1, KKQ8, TPK3, PIR1, PIR3, RCN1, NNR2, AVT3, TGL1, MRPL31, OCT1, SSH4, DGR2, YKL118W, PRR1, YKL115C, SLD2, YKL102C, YKL083W,
RRP14, PSG1, YKL070W, YKL069W, NUP100, YKL063C, BLI1, TMA19, DEF1, PRI2, MMO1, PHD1, AIM26, YKL036C, IXR1, MAE1, PAN3, SFT1, VPS1, MRPL13, YPT52, MIC60, NTR2, DBP7, SPO14,
YKR033C, CAF4, UTH1, HFL1, RHO4, TRM2, KTR2, PAM17, CCP1, MET1, DRE2, VPS501, MLP1, SIR1, FLO10, JLP1, AQY2, FRE6, COF1, SDH2, YLL032C, RRT7, FRA1, TPO1, PAU17,
POM33, DPS1, BPT1, DRS1, SFI1, SSK1, BRE2, PSR2, SDO1, UBR2, RPL15A, RSC58, YLR046C, FRE8, SPT8, MNL2, SHM2, REX2, FRS1, XYL2, RFU1, FMP25, GAL2, GEP5, KIN2,
REX3, APC2, RRN5, PEP3, GID11, ACS2, TAG1, RFX1, SWI6, MDL1, ATG26, NMT1, YLR198C, PBA1, YKE2, COQ9, HRD3, FRE1, CPR6, MSC3, ECM22, YLR232W, THI7, GPN3, CDD1,
ERF2, CQD2, HAP1, NEJ1, BOP2, YLR269C, YCS4, PIG1, MCM5, ECI1, CTS1, CDA2, CDC25, NKP2, NMA1, JIP3, YLR339C, SPO77, GAS2, BUD8, ATG33, ADE13, STE11, GRX8, YLR366W,
ARC18, YLR374C, FBP1, VAC14, STE23, VPS33, INA1, YLR416C, CDC73, URA4, DCK1, TUS1, ATG23, CNA1, DIF1, CAR2, NGK1, VMA6, RIF2, YML133C, PHO84, TAF8, YML108W, TSL1, VPS9,
GIM5, PRE8, UFO1, AIM33, CPR3, RPL6A, ERV41, SMA2, NTE1, CMP2, AIM32, PRP39, SRC1, TSA1, YOX1, YML6, UNG1, CVM2, RAD33, ERG6, GIS4, MIX17, MVP1, TAF4, ANY1,
MSS1, YMR027W, TAP42, HOF1, SUB1, ARA2, IOC4, CSM3, STB2, AAC1, FET3, RNA14, AEP1, KAR5, UBX4, ABF2, VPS20, CTF18, NAM7, VBA1, MTG1, LAF1, YPK2, SPG4, EUC1,
YMR114C, YMR119W-A, RPL15B, DPI35, JLP2, SIP5, YMR141C, TIF34, LDO16, ALD2, SIP18, FPY1, GCV2, GYL1, INP1, ERG12, EFR3, SCJ1, GAS3, SKY1, FMP42, TRI1, RNH1, RNA1, TAF9,
MLO1, TPS3, YMR265C, RIT1, YMR290W-A, YMR294W-A, PRC1, UBP15, YMR304C-A, FKS3, PRE5, YMR315W, YMR317W, PAU19, YMR326C, YNL337W, PFS2, DAL82, STB1, TOS6, MON2, MRX6, RIM21, MSB3, PUS4,
WSC2, YNL276C, BSC4, IST1, POL2, RTC4, NRD1, RAD50, LAP3, SIN4, PDR16, ADE12, PEX17, RRG9, RIO2, SPS18, YNL203C, NNR1, CHS1, DUG3, KAR1, IPI3, RHO5, TDA7, NOP13,
BNI5, CBK1, RPC31, YNL150W, ALF1, YNL146W, EAF7, CPT1, NMA111, TOM70, DMA2, YNL109W, PHO23, APP1, YNL092W, TCB2, APJ1, MKS1, OCA2, NCE103, BCL1, KTR5, FAP1, HDA1, SIS1,
PET8, DOM34, SWM2, LRO1, PRP2, ACC1, MRPL50, MPP6, COQ2, MVD1, PET494, LYS9, BRE5, BIO5, BIO4, MNT4, YNR065C, BSC5, MAN2, AIF1, BDS1, PAU20, SPT20, ARG8, MED7,
SHR5, YOL107W, NDJ1, TPT1, SDD3, COQ3, YPQ1, HAL9, MPD2, DUF1, IRA2, YOL075C, DSC2, HST1, RIB2, INP54, MET22, SPE2, NOP12, RPS15, SMC5, MSE1, SIL1, YAP7, TSR4,
TAT2, YOL014W, RCL1, MDM12, CSI2, PHO80, YSP3, SGT2, SLG1, TIR2, AUS1, PET127, HSP10, AHC1, HST3, CIN5, SHE4, HIR2, RSB1, YOR055W, LPL1, SLD7, ALG8, RTS2, BUD21,
TCB1, PTC5, ECM3, CMR2, ARF3, NUP1, CIM1, GCY1, CAT5, ARP8, SPP2, PDR5, MTR10, SWT1, RPS28A, GLN4, YOR169C, LCB4, YOR199W, YOR200W, HIS3, PTP2, NPT1, DSC3, HER1,
WTM2, KIN4, IRC13, HES1, MET7, CDC31, HNT3, VPH1, RIM20, PLP2, YOR282W, RRP36, YOR289W, TIM18, BIL1, SNU66, COT1, GNT1, YOR333C, YOR342C, PUT4, PDE2, PIP2, YOR364W, YOR366W,
SCP1, ALD4, GDH1, FRE3, FIT2, PHR1, YOR389W, YOR392W, MDL2, FUM1, BBP1, VIK1, YAH1, YPL251W, RPL36B, GAL4, RBD2, CIN2, YPL238C, SUI3, CET1, CHP1, RPL1A, SAR1, RKM1,
TYW1, PGC1, CSM4, YPL197C, OXR1, MIY2, POS5, UIP4, RTC6, NIP100, MEX67, MRX4, REV3, CDC60, RAD53, YPL142C, ISU1, TAF14, TBF1, RNY1, MEI5, MRP51, BEM3, YPL113C, GDE1,
DPC25, YPL102C, INA17, YDC1, GPI2, GCR1, MUK1, YPL068C, CWC27, YPL062W, ALD6, GRX5, DIG1, VPS16, SKS1, CTF19, RQC2, NCR1, AEP3, SNF8, AIM45, HAA1, YPR015C, TIF6, DSS4,
RLF2, YME1, ERV2, TIF5, YPR050C, BRR1, JID1, UBA3, ISA2, HOS1, YPR071W, LTP1, YPR077C, MRL1, YPR084W, ASA1, NVJ2, YPR092W, ASR1, LEC1, TMH18, YPR099C, RPN7, RGC1, ANT1,
SCD6, YPR130C, SPN1, MSS18, MEP3, NOC4, YPR147C, SGV1, CSA1, RPO26, FLC2, OAF1, GCV3, CDC24, DRS2, MAK16, PMT2, ATS1, CYS3, MDM10, YAL004W, VPS8, SWD1, SEN34, ADE1,
KIN3, PAU7, UIP3, KTD1, YAR069C, YAR070C, YAR075W, ATP1, SCS22, TEL1, NUP170, SSA3, YBL073W, RPS8A, YBL062W, SKT5, SHP1, PTC3, PSY4, YBL044W, URA7, RIB1, YBL029W, RPL19B, RRN10,
HAP3, PEP1, RRN6, PDR3, GPI18, YBR013C, CPP1, GAL1, FUR4, ETR1, SCO1, FAT1, QDR3, GIP1, YBR051W, ORC2, ECM2, BAP2, ALG14, SLM4, SEC18, UBC4, AAC3, RFC5, POL30,
TOK1, EXO70, ARP4, PRY3, JEM1, ZAP1, SDH9, TAD2, MAD2, VPS53, YBR219C, YCL074W, LYS21, MIP6

Microarray analysis - wt vs TF mutant (indirect evidence; Rudra 2005, PMID 15692568). Strain S288c. Condition: Exponential cells cultivated in YPD growth medium. Genes positively regulated (72):
PHO5, ADH5, ICS2, HMLALPHA1, HIS4, FRM2, HO, GGC1, RPS16B, IDP1, MSS116, PHM6, RPL12B, RPL27B, PHO8, EMI2, DLD3, RPL12A, FCY21, FCY22, RPS26B, PET122, RPL22B, RRT5, RSC8,
ARO5, MF(ALPHA)2, ECL1, CCM1, MRP4, YHI9, HXT4, SPL2, RPI1, RPL17B, GSH1, BNA1, MST1, STE3, APE1, HOT13, TEF4, GTT2, AFB1, RPS0B, IFH1, MET17, RPS22B, RPL31B, RPL6B,
YRF1-5, ATR1, IMD4, PPN2, MDG1, RAS2, RPS7B, RPL25, RPS7A, RPL33B, RPS10A, SPS4, OYE3, COX11, RPS9A, VTC3, PRE2, FHL1, OPT2, PHO11, ARG3, LYS20

Systematic name: YLR223C
Product: Ifh1p
